Dias2019 - GSM model of S. pneumoniae R6 (BioModels BIOMD0000001090): Alanine, aspartate and glutamate metabolism
Organism: Streptococcus pneumoniae R6
15 reactions and 16 genes.

- 2-Oxoglutarate + H+ + NH3 + NADPH → H2O + NADP+ + L-Glutamate in the cytoplasmic. 2-Oxoglutarate+NH3+NADPH+H+=>L-Glutamate+NADP++H2O (EC 1.4.1.13, 1.4.1.3, 1.4.1.4), encoded by gdhA.
- 2-Oxoglutarate + L-Alanine ⇌ Pyruvate + L-Glutamate in the cytoplasmic. L-Alanine+2-Oxoglutarate<=>Pyruvate+L-Glutamate (EC 2.6.1.2), encoded by aspC.
- Oxaloacetate + L-Glutamate → 2-Oxoglutarate + L-Aspartate in the cytoplasmic. Oxaloacetate+L-Glutamate=>L-Aspartate+2-Oxoglutarate (EC 2.6.1.1), encoded by spr1404 or aspC or aspB.
- L-Citrulline + L-Aspartate + ATP → AMP + N-(L-Arginino)succinate + Diphosphate in the cytoplasmic. ATP+L-Citrulline+L-Aspartate=>AMP+Diphosphate+N-(L-Arginino)succinate (EC 6.3.4.5), encoded by argG.
- N-(L-Arginino)succinate → L-Arginine + Fumarate in the cytoplasmic. N-(L-Arginino)succinate=>Fumarate+L-Arginine (EC 4.3.2.1), encoded by argH.
- L-Aspartate + GTP + IMP → N6-(1,2-Dicarboxyethyl)-AMP + Orthophosphate + GDP in the cytoplasmic. GTP+IMP+L-Aspartate=>GDP+Orthophosphate+N6-(1,2-Dicarboxyethyl)-AMP (EC 6.3.4.4), encoded by purA.
- N6-(1,2-Dicarboxyethyl)-AMP → AMP + Fumarate in the cytoplasmic. N6-(1,2-Dicarboxyethyl)-AMP=>Fumarate+AMP (EC 4.3.2.2), encoded by purB.
- L-Aspartate + Carbamoyl phosphate → N-Carbamoyl-L-aspartate + Orthophosphate in the cytoplasmic. Carbamoylphosphate+L-Aspartate=>Orthophosphate+N-Carbamoyl-L-aspartate (EC 2.1.3.2), encoded by carB.
- L-Aspartate + NH3 + ATP → AMP + L-Asparagine + Diphosphate in the cytoplasmic. ATP+L-Aspartate+NH3=>AMP+Diphosphate+L-Asparagine (EC 6.3.1.1, 6.3.5.4), encoded by asnA.
- H2O + L-Asparagine → L-Aspartate + NH3 in the cytoplasmic. L-Asparagine+H2O=>L-Aspartate+NH3 (EC 3.5.1.1, 3.5.1.38, 3.5.5.4), encoded by ansB.
- NH3 + ATP + L-Glutamate → L-Glutamine + Orthophosphate + ADP in the cytoplasmic. ATP+L-Glutamate+NH3=>ADP+Orthophosphate+L-Glutamine (EC 6.3.1.2), encoded by glnA.
- H2O + 5-Phospho-alpha-D-ribose 1-diphosphate + L-Glutamine → 5-Phosphoribosylamine + L-Glutamate + Diphosphate in the cytoplasmic. L-Glutamine+5-Phospho-alpha-D-ribose1-diphosphate+H2O=>5-Phosphoribosylamine+Diphosphate+L-Glutamate (EC 2.4.2.14), encoded by purF.
- NH3 + L-Glutamate → H2O + L-Glutamine in the cytoplasmic. L-Glutamate+NH3=>L-Glutamine+H2O (EC 1.4.1.13, 1.4.7.1, 3.5.1.2, 3.5.1.38, 6.3.5.4, 6.3.5.5), encoded by spr0789 or carA or carB.
- beta-D-Fructose 6-phosphate + L-Glutamine → D-Glucosamine 6-phosphate + L-Glutamate in the cytoplasmic. L-Glutamine+beta-D-Fructose6-phosphate=>L-Glutamate+D-Glucosamine6-phosphate (EC 2.6.1.16), encoded by glmS.
- H2O + H+ + 2 ATP + L-Glutamine + HCO3- → Orthophosphate + 2 ADP + Carbamoyl phosphate + L-Glutamate in the cytoplasmic. 2ATP+L-Glutamine+HCO3-+H2O+H+=>2ADP+Orthophosphate+L-Glutamate+Carbamoylphosphate (EC 6.3.5.5), encoded by (carB and carA) or carB.

Genes: gdhA, ansB, argG, purA, carB, purF, aspC, spr1404, aspB, purB, argH, glnA, glmS, carA, spr0789, asnA